Organism: Homo sapiens

Receptors in cell-cell communication lists:
- MOG (Myelin-oligodendrocyte glycoprotein): listed by EMBRACE (via LIANA), LRdb, OmniPath ligrecextra, Ramilowski 2015, iTALK; putative

Ligand: OLAH
Protein name: S-acyl fatty acid synthase thioesterase, medium chain